Left side:
- formate: CHEBI:15740; formula CHO2, charge -1; SMILES O=C[O-]
- GTP [GTP(4−)]: CHEBI:37565; formula C10H12N5O14P3, charge -4; SMILES Nc1nc2c(ncn2[C@@H]2O[C@H](COP(=O)([O-])OP(=O)([O-])OP(=O)([O-])[O-])[C@@H](O)[C@H]2O)c(=O)[nH]1
- H(+) [hydron]: CHEBI:15378; formula H, charge 1; SMILES [H+]
Right side:
- dGTP [dGTP(4−)]: CHEBI:61429; formula C10H12N5O13P3, charge -4; SMILES Nc1nc2c(ncn2[C@H]2C[C@H](O)[C@@H](COP(=O)([O-])OP(=O)([O-])OP(=O)([O-])[O-])O2)c(=O)[nH]1
- CO2 [carbon dioxide]: CHEBI:16526; formula CO2, charge 0; SMILES O=C=O
- H2O [water]: CHEBI:15377; formula H2O, charge 0; SMILES O
Reaction SMILES (left to right): [H]C(=O)[O-].NC1=NC2=C(N=CN2[C@@H]2O[C@H](COP(=O)([O-])OP(=O)([O-])OP(=O)([O-])[O-])[C@@H](O)[C@H]2O)C(=O)N1.[H+]>>N/C1=N/C2=C(N=CN2[C@H]2C[C@H](O)[C@@H](COP(=O)([O-])OP(=O)([O-])OP(=O)([O-])[O-])O2)C(=O)N1.O=C=O.[H]O[H]
Status: approved, chemically balanced.

Enzymes curated in Swiss-Prot (1 proteins, 1 organisms):
- Escherichia coli (strain K12): nrdD, Anaerobic ribonucleoside-triphosphate reductase (P28903; experimental; PMID:7929317)

Literature: PMID:9305874, PMID:8381402, PMID:1460049, PMID:24827372, PMID:7568012

These participants make up RHEA:51624: formate + GTP + H(+) = dGTP + CO2 + H2O
Cross-references: EcoCyc RXN0-746; MetaCyc RXN0-746; KEGG R11633
Specific form of: a ribonucleoside 5'-triphosphate + formate + H(+) = a 2'-deoxyribonucleoside 5'-triphosphate + CO2 + H2O (RHEA:51476)
